MLL4 and MLL3 complexes regulate expression of PPARG target genes in adipogenesis and hepatic steatosis (part 2 of 6)

Organism: Homo sapiens
Source: Reactome R-HSA-9841922

Part of: Epigenetic regulation of adipogenesis genes by MLL3 and MLL4 complexes

Steps, following the curated links (steps without a link are placed after those that make their inputs), 37 in all:

Step 7: RXRA binds ligands
One of the natural ligands of RXRA (RXRalpha) that can bind to the ligand-binding domain (LBD) of RXRA in the context of the PPARG:RXRA heterodimer is 9-cis-retinoic acid (9cRA) (Heyman et al. 1992, Levin et al. 1992). In the crystalized heterodimer, RXRA was bound to 9cRA, while PPARG was simultaneously bound to one of its synthetic agonists, either rosiglitazone or GI262570 (Gampe et al. 2000). While in vitro the PPARG:RXRA heterodimer can be transcriptionally activated in the presence of only PPARG or RXRA ligands, the presence of ligands for both receptors leads to synergistic activation of PPARG:RXRA heterodimer (Mukherjee et al. 1997). In general, 9cRA is thought to be the main natural ligand of RXRA (Egea et al. 2000). Other candidate natural ligands of RXRA are docosahexaenoic acid (DHA) (de Urquiza et al. 2000, Egea et al. 2002, Lengqvist et al. 2004), and phytanic acid (Lemotte et al. 1996, Kitareewan et al. 1996, Schlüter et al. 2002, Elmazar et al. 2013). For review, please refer to Krezel et al. 2019.
PPARG ligands:PPARG:RXRA:Corepressors:adipogenesis genes:Nucleosomes + RXRA natural ligands → PPARG ligands:PPARG:RXRA ligands:RXRA:Corepressors:adipogenesis genes:Nucleosomes
Compartment: nucleoplasm
Where:
  PPARG ligands:PPARG:RXRA:Corepressors:adipogenesis genes:Nucleosomes = any of Ligand-bound PPARG:RXRA:NCoR/SMRT:ACSL1 gene:nucleosomes, Ligand-bound p-Y78,Y102-PPARG2:RXRA:NCoR/SMRT:ACSS3 gene:nucleosomes, Ligand-bound PPARG:RXRA:NCoR/SMRT:ADIPOQ gene:nucleosomes, Ligand-bound PPARG:RXRA:NCoR/SMRT:AGPAT2 gene:nucleosomes, Ligand-bound PPARG:RXRA:NCoR/SMRT:ANGPTL4 gene:nucleosomes, Ligand-bound PPARG:RXRA:NCoR/SMRT:CD36 gene:nucleosomes, Ligand-bound PPARG:RXRA:NCoR/SMRT:CEBPA gene:nucleosomes, Ligand-bound PPARG:RXRA:NCoR/SMRT:CIDEC gene:nucleosomes, Ligand-bound PPARG:RXRA:NCoR/SMRT:DGAT2 gene:nucleosomes, Ligand-bound p-Y78,Y102-PPARG2:RXRA:NCoR/SMRT:ELOVL5 gene:nucleosomes, Ligand-bound PPARG:RXRA:NCoR/SMRT:FABP4 gene:nucleosomes, Ligand-bound p-Y78,Y102-PPARG2:RXRA:NCoR/SMRT:GPAM gene:nucleosomes, Ligand-bound PPARG:RXRA:NCoR/SMRT:LIPE gene:nucleosomes, Ligand-bound PPARG:RXRA:NCoR/SMRT:LPIN1 gene:nucleosomes, Ligand-bound PPARG:RXRA:NCoR/SMRT:LPL gene:nucleosomes, Ligand-bound PPARG:RXRA:NCoR/SMRT:MGLL gene:nucleosomes, Ligand-bound PPARG:RXRA:NCoR/SMRT:PDK4 gene:nucleosomes, Ligand-bound PPARG:RXRA:NCoR/SMRT:PEX11A gene:nucleosomes, Ligand-bound PPARG:RXRA:NCoR/SMRT:PLIN1 gene:nucleosomes, Ligand-bound PPARG:RXRA:NCoR/SMRT:PLIN2 gene:nucleosomes, Ligand-bound PPARG:RXRA:NCoR/SMRT:PLIN4 gene:nucleosomes, Ligand-bound PPARG:RXRA:NCoR/SMRT:PNPLA2 gene:nucleosomes, Ligand-bound PPARG:RXRA:NCoR/SMRT:PPARG gene:nucleosomes, Ligand-bound PPARG:RXRA:NCoR/SMRT:SCD gene:nucleosomes, Ligand-bound p-Y78,Y102-PPARG2:RXRA:NCoR/SMRT:SCD5 gene:nucleosomes, Ligand-bound p-Y78,Y102-PPARG2:RXRA:NCoR/SMRT:THRSP gene:nucleosomes
  Ligand-bound PPARG:RXRA:NCoR/SMRT:ACSL1 gene:nucleosomes = complex of PPARG:RXRA, PPARG natural ligands, ACSL1 gene:Nucleosome, NCoR/SMRT complex
  PPARG:RXRA = any of PPARG1:RXRA Heterodimer, PPARG2:RXRA Heterodimer, p-Y78,Y102-PPARG2:RXRA Heterodimer
  PPARG1:RXRA Heterodimer = complex of PPARG1, RXRA
  PPARG2:RXRA Heterodimer = complex of PPARG2, RXRA
  p-Y78,Y102-PPARG2:RXRA Heterodimer = complex of p-Y78,Y102-PPARG2, RXRA
  p-Y78,Y102-PPARG2: with O4'-phospho-L-tyrosine at 78, O4'-phospho-L-tyrosine at 102
  PPARG natural ligands = any of 15d-PGJ2, 13S-HODE, 9S-HODE
  15d-PGJ2 = 15-deoxy-Delta(12,14)-prostaglandin J2(1-)
  ACSL1 gene:Nucleosome = complex of Nucleosome (Deacetylated), ACSL1 gene
  Nucleosome (Deacetylated) = complex of 2 HIST1H4 (H4C1), 2 Histone H2B, 2 Histone H2A, 2 Histone H3
  Histone H2B = any of HIST1H2BK, HIST3H2BB, HIST1H2BA (H2BC1), HIST1H2BC (H2BC4), HIST1H2BD (H2BC5), HIST1H2BL, HIST1H2BN, HIST1H2BM, HIST1H2BB (H2BC3), HIST1H2BH (H2BC9), HIST1H2BO, HIST2H2BE, HIST1H2BJ, H2BFS (H2BC12L)
  Histone H2A = any of Histone H2A-Bbd (H2AB1), HIST1H2AB (H2AC4), HIST1H2AJ, HIST1H2AD (H2AC7), HIST1H2AC (H2AC6), HIST2H2AA3, HIST2H2AC, H2AFJ (H2AJ), H2AFV (H2AZ2), H2AFX (H2AX)
  Histone H3 = any of HIST1H3A (H3C1), HIST2H3A (H3C15), H3F3A (H3-3A)
  NCoR/SMRT complex = any of NCOR1 complex, SMRT complex
  NCOR1 complex = complex of 2 HDAC3, TBL1 tetramer, TBL1R tetramer, 2 NCOR1:GPS2
  TBL1 tetramer, TBL1R tetramer = any of TBL1 tetramer, TBL1R tetramer
  TBL1 tetramer = complex of 2 TBL1 dimer
  TBL1 dimer = complex of 2 TBL1X
  TBL1R tetramer = complex of 2 TBL1R dimer
  TBL1R dimer = complex of 2 TBL1XR1
  NCOR1:GPS2 = complex of NCOR1, GPS2
  SMRT complex = complex of 2 SMRT:GPS2, 2 HDAC3, TBL1 tetramer, TBL1R tetramer
  SMRT:GPS2 = complex of GPS2, NCOR2
  Ligand-bound p-Y78,Y102-PPARG2:RXRA:NCoR/SMRT:ACSS3 gene:nucleosomes = complex of PPARG natural ligands, p-Y78,Y102-PPARG2:RXRA:ACSS3 gene:nucleosomes, NCoR/SMRT complex
  p-Y78,Y102-PPARG2:RXRA:ACSS3 gene:nucleosomes = complex of p-Y78,Y102-PPARG2:RXRA Heterodimer, ACSS3 gene:nucleosome
  ACSS3 gene:nucleosome = complex of Nucleosome (Deacetylated), ACSS3 gene
  Ligand-bound PPARG:RXRA:NCoR/SMRT:ADIPOQ gene:nucleosomes = complex of PPARG:RXRA, PPARG natural ligands, ADIPOQ gene:Nucleosome, NCoR/SMRT complex
  ADIPOQ gene:Nucleosome = complex of Nucleosome (Deacetylated), ADIPOQ gene
  Ligand-bound PPARG:RXRA:NCoR/SMRT:AGPAT2 gene:nucleosomes = complex of PPARG:RXRA, PPARG natural ligands, AGPAT2 gene:nucleosome, NCoR/SMRT complex
  AGPAT2 gene:nucleosome = complex of Nucleosome (Deacetylated), AGPAT2 gene
  Ligand-bound PPARG:RXRA:NCoR/SMRT:ANGPTL4 gene:nucleosomes = complex of PPARG:RXRA, PPARG natural ligands, ANGPTL4 gene:Nucleosome, NCoR/SMRT complex
  ANGPTL4 gene:Nucleosome = complex of Nucleosome (Deacetylated), ANGPTL4 gene
  Ligand-bound PPARG:RXRA:NCoR/SMRT:CD36 gene:nucleosomes = complex of PPARG:RXRA, PPARG natural ligands, CD36 gene:Nucleosomes, NCoR/SMRT complex
  CD36 gene:Nucleosomes = complex of Nucleosome (Deacetylated), CD36 gene
  Ligand-bound PPARG:RXRA:NCoR/SMRT:CEBPA gene:nucleosomes = complex of PPARG:RXRA, PPARG natural ligands, CEBPA gene:Nucleosome, NCoR/SMRT complex
  CEBPA gene:Nucleosome = complex of Nucleosome (Deacetylated), CEBPA gene
  Ligand-bound PPARG:RXRA:NCoR/SMRT:CIDEC gene:nucleosomes = complex of PPARG:RXRA, PPARG natural ligands, CIDEC gene:nucleosome, NCoR/SMRT complex
  CIDEC gene:nucleosome = complex of Nucleosome (Deacetylated), CIDEC gene
  Ligand-bound PPARG:RXRA:NCoR/SMRT:DGAT2 gene:nucleosomes = complex of PPARG:RXRA, PPARG natural ligands, DGAT2 gene:Nucleosome, NCoR/SMRT complex
  DGAT2 gene:Nucleosome = complex of Nucleosome (Deacetylated), DGAT2 gene
  Ligand-bound p-Y78,Y102-PPARG2:RXRA:NCoR/SMRT:ELOVL5 gene:nucleosomes = complex of PPARG natural ligands, p-Y78,Y102-PPARG2:RXRA:ELOVL5 gene:nucleosomes, NCoR/SMRT complex
  p-Y78,Y102-PPARG2:RXRA:ELOVL5 gene:nucleosomes = complex of p-Y78,Y102-PPARG2:RXRA Heterodimer, ELOVL5 gene:nucleosome
  ELOVL5 gene:nucleosome = complex of Nucleosome (Deacetylated), ELOVL5 gene
  Ligand-bound PPARG:RXRA:NCoR/SMRT:FABP4 gene:nucleosomes = complex of PPARG:RXRA, PPARG natural ligands, FABP4 gene:Nucleosomes, NCoR/SMRT complex
  FABP4 gene:Nucleosomes = complex of Nucleosome (Deacetylated), aP2 gene (FABP4)
  Ligand-bound p-Y78,Y102-PPARG2:RXRA:NCoR/SMRT:GPAM gene:nucleosomes = complex of p-Y78,Y102-PPARG2:RXRA:GPAM gene:nucleosomes, PPARG natural ligands, NCoR/SMRT complex
  p-Y78,Y102-PPARG2:RXRA:GPAM gene:nucleosomes = complex of p-Y78,Y102-PPARG2:RXRA Heterodimer, GPAM gene:nucleosome
  GPAM gene:nucleosome = complex of Nucleosome (Deacetylated), GPAM gene
  Ligand-bound PPARG:RXRA:NCoR/SMRT:LIPE gene:nucleosomes = complex of PPARG:RXRA, PPARG natural ligands, LIPE gene:Nucleosome, NCoR/SMRT complex
  LIPE gene:Nucleosome = complex of Nucleosome (Deacetylated), LIPE gene
  Ligand-bound PPARG:RXRA:NCoR/SMRT:LPIN1 gene:nucleosomes = complex of PPARG:RXRA, PPARG natural ligands, LPIN1 gene:Nucleosome, NCoR/SMRT complex
  LPIN1 gene:Nucleosome = complex of Nucleosome (Deacetylated), LPIN1 gene
  Ligand-bound PPARG:RXRA:NCoR/SMRT:LPL gene:nucleosomes = complex of PPARG:RXRA, PPARG natural ligands, LPL gene:Nucleosome, NCoR/SMRT complex
  LPL gene:Nucleosome = complex of Nucleosome (Deacetylated), LPL gene
  Ligand-bound PPARG:RXRA:NCoR/SMRT:MGLL gene:nucleosomes = complex of PPARG:RXRA, PPARG natural ligands, MGLL gene:Nucleosome, NCoR/SMRT complex
  MGLL gene:Nucleosome = complex of Nucleosome (Deacetylated), MGLL gene
  Ligand-bound PPARG:RXRA:NCoR/SMRT:PDK4 gene:nucleosomes = complex of PPARG:RXRA, PPARG natural ligands, PDK4 gene:Nucleosome, NCoR/SMRT complex
  PDK4 gene:Nucleosome = complex of Nucleosome (Deacetylated), PDK4 gene
  Ligand-bound PPARG:RXRA:NCoR/SMRT:PEX11A gene:nucleosomes = complex of PPARG:RXRA, PPARG natural ligands, PEX11A gene:Nucleosome, NCoR/SMRT complex
  PEX11A gene:Nucleosome = complex of Nucleosome (Deacetylated), PEX11A gene
  Ligand-bound PPARG:RXRA:NCoR/SMRT:PLIN1 gene:nucleosomes = complex of PPARG:RXRA, PPARG natural ligands, PLIN1 gene:Nucleosome, NCoR/SMRT complex
  PLIN1 gene:Nucleosome = complex of Nucleosome (Deacetylated), PLIN1 gene
  Ligand-bound PPARG:RXRA:NCoR/SMRT:PLIN2 gene:nucleosomes = complex of PPARG:RXRA, PPARG natural ligands, PLIN2 gene:nucleosome, NCoR/SMRT complex
  PLIN2 gene:nucleosome = complex of PLIN2 gene, Nucleosome (Deacetylated)
  Ligand-bound PPARG:RXRA:NCoR/SMRT:PLIN4 gene:nucleosomes = complex of PLIN4 gene:Nucleosome, PPARG:RXRA, PPARG natural ligands, NCoR/SMRT complex
  PLIN4 gene:Nucleosome = complex of Nucleosome (Deacetylated), PLIN4 gene
  Ligand-bound PPARG:RXRA:NCoR/SMRT:PNPLA2 gene:nucleosomes = complex of PPARG:RXRA, PPARG natural ligands, PNPLA2 gene:Nucleosome, NCoR/SMRT complex
  PNPLA2 gene:Nucleosome = complex of Nucleosome (Deacetylated), PNPLA2 gene
  Ligand-bound PPARG:RXRA:NCoR/SMRT:PPARG gene:nucleosomes = complex of PPARG:RXRA, PPARG natural ligands, PPARG gene:Nucleosomes, NCoR/SMRT complex
  PPARG gene:Nucleosomes = complex of Nucleosome (Deacetylated), PPARG gene
  Ligand-bound PPARG:RXRA:NCoR/SMRT:SCD gene:nucleosomes = complex of PPARG:RXRA, PPARG natural ligands, SCD gene:Nucleosome, NCoR/SMRT complex
  SCD gene:Nucleosome = complex of Nucleosome (Deacetylated), SCD gene
  Ligand-bound p-Y78,Y102-PPARG2:RXRA:NCoR/SMRT:SCD5 gene:nucleosomes = complex of PPARG natural ligands, p-Y78,Y102-PPARG2:RXRA:SCD5 gene:nucleosomes, NCoR/SMRT complex
  p-Y78,Y102-PPARG2:RXRA:SCD5 gene:nucleosomes = complex of p-Y78,Y102-PPARG2:RXRA Heterodimer, SCD5 gene:nucleosome
  SCD5 gene:nucleosome = complex of Nucleosome (Deacetylated), SCD5 gene
  Ligand-bound p-Y78,Y102-PPARG2:RXRA:NCoR/SMRT:THRSP gene:nucleosomes = complex of PPARG natural ligands, p-Y78,Y102-PPARG2:RXRA:THRSP gene:nucleosomes, NCoR/SMRT complex
  p-Y78,Y102-PPARG2:RXRA:THRSP gene:nucleosomes = complex of p-Y78,Y102-PPARG2:RXRA Heterodimer, THRSP gene:nucleosome
  THRSP gene:nucleosome = complex of Nucleosome (Deacetylated), THRSP gene
  RXRA natural ligands = any of 9cRA, DHA, Phytanate
  9cRA = 9-cis-retinoic acid
  DHA = (4Z,7Z,10Z,13Z,16Z,19Z)-docosahexaenoate
  PPARG ligands:PPARG:RXRA ligands:RXRA:Corepressors:adipogenesis genes:Nucleosomes = any of Ligand-bound PPARG:Ligand-bound RXRA:NCoR/SMRT:ACSL1 gene:nucleosomes, Ligand-bound p-Y78,Y102-PPARG2:Ligand-bound RXRA:NCoR/SMRT:ACSS3 gene:nucleosomes, Ligand-bound PPARG:Ligand-bound RXRA:NCoR/SMRT:ADIPOQ gene:nucleosomes, Ligand-bound PPARG:Ligand-bound RXRA:NCoR/SMRT:AGPAT2 gene:nucleosomes, Ligand-bound PPARG:Ligand-bound RXRA:NCoR/SMRT:ANGPTL4 gene:nucleosomes, Ligand-bound PPARG:Ligand-bound RXRA:NCoR/SMRT:CD36 gene:nucleosomes, Ligand-bound PPARG:Ligand-bound RXRA:NCoR/SMRT:CEBPA gene:nucleosomes, Ligand-bound PPARG:Ligand-bound RXRA:NCoR/SMRT:CIDEC gene:nucleosomes, Ligand-bound PPARG:Ligand-bound RXRA:NCoR/SMRT:DGAT2 gene:nucleosomes, Ligand-bound p-Y78,Y102-PPARG2:Ligand-bound RXRA:NCoR/SMRT:ELOVL5 gene:nucleosomes, Ligand-bound PPARG:Ligand-bound RXRA:NCoR/SMRT:FABP4 gene:nucleosomes, Ligand-bound p-Y78,Y102-PPARG2:Ligand-bound RXRA:NCoR/SMRT:GPAM gene:nucleosomes, Ligand-bound PPARG:Ligand-bound RXRA:NCoR/SMRT:LIPE gene:nucleosomes, Ligand-bound PPARG:Ligand-bound RXRA:NCoR/SMRT:LPIN1 gene:nucleosomes, Ligand-bound PPARG:Ligand-bound RXRA:NCoR/SMRT:LPL gene:nucleosomes, Ligand-bound PPARG:Ligand-bound RXRA:NCoR/SMRT:MGLL gene:nucleosomes, Ligand-bound PPARG:Ligand-bound RXRA:NCoR/SMRT:PDK4 gene:nucleosomes, Ligand-bound PPARG:Ligand-bound RXRA:NCoR/SMRT:PEX11A gene:nucleosomes, Ligand-bound PPARG:Ligand-bound RXRA:NCoR/SMRT:PLIN1 gene:nucleosomes, Ligand-bound PPARG:Ligand-bound RXRA:NCoR/SMRT:PLIN2 gene:nucleosomes, Ligand-bound PPARG:Ligand-bound RXRA:NCoR/SMRT:PLIN4 gene:nucleosomes, Ligand-bound PPARG:Ligand-bound RXRA:NCoR/SMRT:PNPLA2 gene:nucleosomes, Ligand-bound PPARG:Ligand-bound RXRA:NCoR/SMRT:PPARG gene:nucleosomes, Ligand-bound PPARG:Ligand-bound RXRA:NCoR/SMRT:SCD gene:nucleosomes, Ligand-bound p-Y78,Y102-PPARG2:Ligand-bound RXRA:NCoR/SMRT:SCD5 gene:nucleosomes, Ligand-bound p-Y78,Y102-PPARG2:Ligand-bound RXRA:NCoR/SMRT:THRSP gene:nucleosomes
  Ligand-bound PPARG:Ligand-bound RXRA:NCoR/SMRT:ACSL1 gene:nucleosomes = complex of PPARG:RXRA, PPARG natural ligands, ACSL1 gene:Nucleosome, RXRA natural ligands, NCoR/SMRT complex
  Ligand-bound p-Y78,Y102-PPARG2:Ligand-bound RXRA:NCoR/SMRT:ACSS3 gene:nucleosomes = complex of PPARG natural ligands, p-Y78,Y102-PPARG2:RXRA:ACSS3 gene:nucleosomes, RXRA natural ligands, NCoR/SMRT complex
  Ligand-bound PPARG:Ligand-bound RXRA:NCoR/SMRT:ADIPOQ gene:nucleosomes = complex of PPARG:RXRA, PPARG natural ligands, ADIPOQ gene:Nucleosome, RXRA natural ligands, NCoR/SMRT complex
  Ligand-bound PPARG:Ligand-bound RXRA:NCoR/SMRT:AGPAT2 gene:nucleosomes = complex of PPARG:RXRA, PPARG natural ligands, AGPAT2 gene:nucleosome, RXRA natural ligands, NCoR/SMRT complex
  Ligand-bound PPARG:Ligand-bound RXRA:NCoR/SMRT:ANGPTL4 gene:nucleosomes = complex of PPARG:RXRA, PPARG natural ligands, ANGPTL4 gene:Nucleosome, RXRA natural ligands, NCoR/SMRT complex
  Ligand-bound PPARG:Ligand-bound RXRA:NCoR/SMRT:CD36 gene:nucleosomes = complex of PPARG:RXRA, PPARG natural ligands, RXRA natural ligands, CD36 gene:Nucleosomes, NCoR/SMRT complex
  Ligand-bound PPARG:Ligand-bound RXRA:NCoR/SMRT:CEBPA gene:nucleosomes = complex of PPARG:RXRA, PPARG natural ligands, CEBPA gene:Nucleosome, RXRA natural ligands, NCoR/SMRT complex
  Ligand-bound PPARG:Ligand-bound RXRA:NCoR/SMRT:CIDEC gene:nucleosomes = complex of PPARG:RXRA, PPARG natural ligands, RXRA natural ligands, CIDEC gene:nucleosome, NCoR/SMRT complex
  Ligand-bound PPARG:Ligand-bound RXRA:NCoR/SMRT:DGAT2 gene:nucleosomes = complex of PPARG:RXRA, PPARG natural ligands, RXRA natural ligands, DGAT2 gene:Nucleosome, NCoR/SMRT complex
  Ligand-bound p-Y78,Y102-PPARG2:Ligand-bound RXRA:NCoR/SMRT:ELOVL5 gene:nucleosomes = complex of PPARG natural ligands, RXRA natural ligands, p-Y78,Y102-PPARG2:RXRA:ELOVL5 gene:nucleosomes, NCoR/SMRT complex
  Ligand-bound PPARG:Ligand-bound RXRA:NCoR/SMRT:FABP4 gene:nucleosomes = complex of PPARG:RXRA, PPARG natural ligands, RXRA natural ligands, FABP4 gene:Nucleosomes, NCoR/SMRT complex
  Ligand-bound p-Y78,Y102-PPARG2:Ligand-bound RXRA:NCoR/SMRT:GPAM gene:nucleosomes = complex of p-Y78,Y102-PPARG2:RXRA:GPAM gene:nucleosomes, PPARG natural ligands, RXRA natural ligands, NCoR/SMRT complex
  Ligand-bound PPARG:Ligand-bound RXRA:NCoR/SMRT:LIPE gene:nucleosomes = complex of PPARG:RXRA, PPARG natural ligands, RXRA natural ligands, LIPE gene:Nucleosome, NCoR/SMRT complex
  Ligand-bound PPARG:Ligand-bound RXRA:NCoR/SMRT:LPIN1 gene:nucleosomes = complex of PPARG:RXRA, PPARG natural ligands, RXRA natural ligands, LPIN1 gene:Nucleosome, NCoR/SMRT complex
  Ligand-bound PPARG:Ligand-bound RXRA:NCoR/SMRT:LPL gene:nucleosomes = complex of PPARG:RXRA, PPARG natural ligands, LPL gene:Nucleosome, RXRA natural ligands, NCoR/SMRT complex
  Ligand-bound PPARG:Ligand-bound RXRA:NCoR/SMRT:MGLL gene:nucleosomes = complex of PPARG:RXRA, PPARG natural ligands, MGLL gene:Nucleosome, RXRA natural ligands, NCoR/SMRT complex
  Ligand-bound PPARG:Ligand-bound RXRA:NCoR/SMRT:PDK4 gene:nucleosomes = complex of PPARG:RXRA, PPARG natural ligands, PDK4 gene:Nucleosome, RXRA natural ligands, NCoR/SMRT complex
  Ligand-bound PPARG:Ligand-bound RXRA:NCoR/SMRT:PEX11A gene:nucleosomes = complex of PPARG:RXRA, PPARG natural ligands, PEX11A gene:Nucleosome, RXRA natural ligands, NCoR/SMRT complex
  Ligand-bound PPARG:Ligand-bound RXRA:NCoR/SMRT:PLIN1 gene:nucleosomes = complex of PPARG:RXRA, PPARG natural ligands, RXRA natural ligands, PLIN1 gene:Nucleosome, NCoR/SMRT complex
  Ligand-bound PPARG:Ligand-bound RXRA:NCoR/SMRT:PLIN2 gene:nucleosomes = complex of PPARG:RXRA, PPARG natural ligands, RXRA natural ligands, PLIN2 gene:nucleosome, NCoR/SMRT complex
  Ligand-bound PPARG:Ligand-bound RXRA:NCoR/SMRT:PLIN4 gene:nucleosomes = complex of PLIN4 gene:Nucleosome, PPARG:RXRA, PPARG natural ligands, RXRA natural ligands, NCoR/SMRT complex
  Ligand-bound PPARG:Ligand-bound RXRA:NCoR/SMRT:PNPLA2 gene:nucleosomes = complex of PPARG:RXRA, PPARG natural ligands, PNPLA2 gene:Nucleosome, RXRA natural ligands, NCoR/SMRT complex
  Ligand-bound PPARG:Ligand-bound RXRA:NCoR/SMRT:PPARG gene:nucleosomes = complex of PPARG:RXRA, PPARG natural ligands, PPARG gene:Nucleosomes, RXRA natural ligands, NCoR/SMRT complex
  Ligand-bound PPARG:Ligand-bound RXRA:NCoR/SMRT:SCD gene:nucleosomes = complex of PPARG:RXRA, PPARG natural ligands, RXRA natural ligands, SCD gene:Nucleosome, NCoR/SMRT complex
  Ligand-bound p-Y78,Y102-PPARG2:Ligand-bound RXRA:NCoR/SMRT:SCD5 gene:nucleosomes = complex of PPARG natural ligands, RXRA natural ligands, p-Y78,Y102-PPARG2:RXRA:SCD5 gene:nucleosomes, NCoR/SMRT complex
  Ligand-bound p-Y78,Y102-PPARG2:Ligand-bound RXRA:NCoR/SMRT:THRSP gene:nucleosomes = complex of PPARG natural ligands, RXRA natural ligands, p-Y78,Y102-PPARG2:RXRA:THRSP gene:nucleosomes, NCoR/SMRT complex
Evidence (PubMed): 8617282, 11118147, 10882139, 1310260, 31026478, 23300941, 12187408, 8856661, 1309942, 9065481, 10835357, 15073272, 11981034
Leads to: step 8

Step 8: Corepressors are released from liganded PPARG:RXRA heterodimer
Binding of activator ligands to the PPARG:RXRA dimer causes loss of the NCoR/SMRT corepressor complexes from target gene promoters (reviewed in Farmer 2006, Cohen 2006, Jeninga et al. 2009). Based on ChIP analysis in mouse adipocytes, NCoR/SMRT components NCOR1 (NCoR), NCOR2 (SMRT), and HDAC3 show decreased association with PPARG target genes in the presence of PPARG agonists (Guan et al. 2005). Dominant-negative germline PPARG variants PPARG1 P467L (PPARG2 P495L) and PPARG1 V290M (PPARG2 V318M), responsible for partial lipodystrophy with severe insulin resistance, destabilize PPARG tertiary structure to favor receptor-corepressor interaction, and were shown to impair dissociation of NCOR2 (SMRT) from PPARG in the presence of PPARG agonists and result in repression of PPARG target genes (Agostini et al. 2004). Recombinant human NCOR1 and NCOR2 were shown to be released from recombinant human PPARG2 in the presence of PPARG agonists (Fujimura et al. 2005). Based on in vitro experiments using recombinant human PPARG:RXRA complex associated with oligonucleotides that contain peroxisome proliferator response element (PPRE) and recombinant mouse Ncor1 or Ncor2, addition of PPARG agonists causes dissociation of Ncor1 and Ncor2 (Gurnell et al. 2000). The interaction between human PPARG2 and NCOR1 is abolished in the presence of PPARG agonists (Oberfield et al. 1999, Xi et al. 2015). Proteins TBL1X (TBL1) and TBL1XR1 (TBLR1), components of the NCoR/SMRT complexes, were reported to be required for transactivation of PPARG target genes upon ligand-mediated activation of PPARG by recruitment of the 19S proteasome and subsequent proteasome-mediated degradation of NCoR/SMRT subunits NCOR1, NCOR2, and HDAC3, which facilitates the release of corepressors from DNA-bound PPARG:RXRA dimers (Perissi et al. 2004). Based on mammalian two-hybrid assay using recombinant mouse proteins, Ncor1 and Ncor2 binding to Pparg is reduced in the presence of Pparg agonists (Allen et al. 2006).
PPARG ligands:PPARG:RXRA ligands:RXRA:Corepressors:adipogenesis genes:Nucleosomes → PPARG ligands:PPARG:RXRA ligands:RXRA:adipogenesis genes:Nucleosomes + 26 NCoR/SMRT complex
Compartment: nucleoplasm
Where:
  PPARG ligands:PPARG:RXRA ligands:RXRA:adipogenesis genes:Nucleosomes = any of Ligand-bound PPARG:Ligand-bound RXRA:ACSL1 gene:nucleosomes, Ligand-bound p-Y78,Y102-PPARG2:Ligand-bound RXRA:ACSS3 gene:nucleosomes, Ligand-bound PPARG:Ligand-bound RXRA:ADIPOQ gene:nucleosomes, Ligand-bound PPARG:Ligand-bound RXRA:AGPAT2 gene:nucleosomes, Ligand-bound PPARG:Ligand-bound RXRA:ANGPTL4 gene:nucleosomes, Ligand-bound PPARG:Ligand-bound RXRA:CD36 gene:nucleosomes, Ligand-bound PPARG:Ligand-bound RXRA:CEBPA gene:nucleosomes, Ligand-bound PPARG:Ligand-bound RXRA:CIDEC gene:nucleosomes, Ligand-bound PPARG:Ligand-bound RXRA:DGAT2 gene:nucleosomes, Ligand-bound p-Y78,Y102-PPARG2:Ligand-bound RXRA:ELOVL5 gene:nucleosomes, Ligand-bound PPARG:Ligand-bound RXRA:FABP4 gene:nucleosomes, Ligand-bound p-Y78,Y102-PPARG2:Ligand-bound RXRA:GPAM gene:nucleosomes, Ligand-bound PPARG:Ligand-bound RXRA:LIPE gene:nucleosomes, Ligand-bound PPARG:Ligand-bound RXRA:LPIN1 gene:nucleosomes, Ligand-bound PPARG:Ligand-bound RXRA:LPL gene:nucleosomes, Ligand-bound PPARG:Ligand-bound RXRA:MGLL gene:nucleosomes, Ligand-bound PPARG:Ligand-bound RXRA:PDK4 gene:nucleosomes, Ligand-bound PPARG:Ligand-bound RXRA:PEX11A gene:nucleosomes, Ligand-bound PPARG:Ligand-bound RXRA:PLIN1 gene:nucleosomes, Ligand-bound PPARG:Ligand-bound RXRA:PLIN2 gene:nucleosomes, Ligand-bound PPARG:Ligand-bound RXRA:PLIN4 gene:nucleosomes, Ligand-bound PPARG:Ligand-bound RXRA:PNPLA2 gene:nucleosomes, Ligand-bound PPARG:Ligand-bound RXRA:PPARG gene:nucleosomes, Ligand-bound PPARG:Ligand-bound RXRA:SCD gene:nucleosomes, Ligand-bound p-Y78,Y102-PPARG2:Ligand-bound RXRA:SCD5 gene:nucleosomes, Ligand-bound p-Y78,Y102-PPARG2:Ligand-bound RXRA:THRSP gene:nucleosomes
  Ligand-bound PPARG:Ligand-bound RXRA:ACSL1 gene:nucleosomes = complex of PPARG:RXRA, PPARG natural ligands, ACSL1 gene:Nucleosome, RXRA natural ligands
  Ligand-bound p-Y78,Y102-PPARG2:Ligand-bound RXRA:ACSS3 gene:nucleosomes = complex of PPARG natural ligands, p-Y78,Y102-PPARG2:RXRA:ACSS3 gene:nucleosomes, RXRA natural ligands
  Ligand-bound PPARG:Ligand-bound RXRA:ADIPOQ gene:nucleosomes = complex of PPARG:RXRA, PPARG natural ligands, ADIPOQ gene:Nucleosome, RXRA natural ligands
  Ligand-bound PPARG:Ligand-bound RXRA:AGPAT2 gene:nucleosomes = complex of PPARG:RXRA, PPARG natural ligands, AGPAT2 gene:nucleosome, RXRA natural ligands
  Ligand-bound PPARG:Ligand-bound RXRA:ANGPTL4 gene:nucleosomes = complex of PPARG:RXRA, PPARG natural ligands, ANGPTL4 gene:Nucleosome, RXRA natural ligands
  Ligand-bound PPARG:Ligand-bound RXRA:CD36 gene:nucleosomes = complex of PPARG:RXRA, PPARG natural ligands, RXRA natural ligands, CD36 gene:Nucleosomes
  Ligand-bound PPARG:Ligand-bound RXRA:CEBPA gene:nucleosomes = complex of PPARG:RXRA, PPARG natural ligands, CEBPA gene:Nucleosome, RXRA natural ligands
  Ligand-bound PPARG:Ligand-bound RXRA:CIDEC gene:nucleosomes = complex of PPARG:RXRA, PPARG natural ligands, RXRA natural ligands, CIDEC gene:nucleosome
  Ligand-bound PPARG:Ligand-bound RXRA:DGAT2 gene:nucleosomes = complex of PPARG:RXRA, PPARG natural ligands, RXRA natural ligands, DGAT2 gene:Nucleosome
  Ligand-bound p-Y78,Y102-PPARG2:Ligand-bound RXRA:ELOVL5 gene:nucleosomes = complex of PPARG natural ligands, RXRA natural ligands, p-Y78,Y102-PPARG2:RXRA:ELOVL5 gene:nucleosomes
  Ligand-bound PPARG:Ligand-bound RXRA:FABP4 gene:nucleosomes = complex of PPARG:RXRA, PPARG natural ligands, RXRA natural ligands, FABP4 gene:Nucleosomes
  Ligand-bound p-Y78,Y102-PPARG2:Ligand-bound RXRA:GPAM gene:nucleosomes = complex of p-Y78,Y102-PPARG2:RXRA:GPAM gene:nucleosomes, PPARG natural ligands, RXRA natural ligands
  Ligand-bound PPARG:Ligand-bound RXRA:LIPE gene:nucleosomes = complex of PPARG:RXRA, PPARG natural ligands, RXRA natural ligands, LIPE gene:Nucleosome
  Ligand-bound PPARG:Ligand-bound RXRA:LPIN1 gene:nucleosomes = complex of PPARG:RXRA, PPARG natural ligands, RXRA natural ligands, LPIN1 gene:Nucleosome
  Ligand-bound PPARG:Ligand-bound RXRA:LPL gene:nucleosomes = complex of PPARG:RXRA, PPARG natural ligands, LPL gene:Nucleosome, RXRA natural ligands
  Ligand-bound PPARG:Ligand-bound RXRA:MGLL gene:nucleosomes = complex of PPARG:RXRA, PPARG natural ligands, MGLL gene:Nucleosome, RXRA natural ligands
  Ligand-bound PPARG:Ligand-bound RXRA:PDK4 gene:nucleosomes = complex of PPARG:RXRA, PPARG natural ligands, PDK4 gene:Nucleosome, RXRA natural ligands
  Ligand-bound PPARG:Ligand-bound RXRA:PEX11A gene:nucleosomes = complex of PPARG:RXRA, PPARG natural ligands, PEX11A gene:Nucleosome, RXRA natural ligands
  Ligand-bound PPARG:Ligand-bound RXRA:PLIN1 gene:nucleosomes = complex of PPARG:RXRA, PPARG natural ligands, RXRA natural ligands, PLIN1 gene:Nucleosome
  Ligand-bound PPARG:Ligand-bound RXRA:PLIN2 gene:nucleosomes = complex of PPARG:RXRA, PPARG natural ligands, RXRA natural ligands, PLIN2 gene:nucleosome
  Ligand-bound PPARG:Ligand-bound RXRA:PLIN4 gene:nucleosomes = complex of PLIN4 gene:Nucleosome, PPARG:RXRA, PPARG natural ligands, RXRA natural ligands
  Ligand-bound PPARG:Ligand-bound RXRA:PNPLA2 gene:nucleosomes = complex of PPARG:RXRA, PPARG natural ligands, PNPLA2 gene:Nucleosome, RXRA natural ligands
  Ligand-bound PPARG:Ligand-bound RXRA:PPARG gene:nucleosomes = complex of PPARG:RXRA, PPARG natural ligands, PPARG gene:Nucleosomes, RXRA natural ligands
  Ligand-bound PPARG:Ligand-bound RXRA:SCD gene:nucleosomes = complex of PPARG:RXRA, PPARG natural ligands, RXRA natural ligands, SCD gene:Nucleosome
  Ligand-bound p-Y78,Y102-PPARG2:Ligand-bound RXRA:SCD5 gene:nucleosomes = complex of PPARG natural ligands, RXRA natural ligands, p-Y78,Y102-PPARG2:RXRA:SCD5 gene:nucleosomes
  Ligand-bound p-Y78,Y102-PPARG2:Ligand-bound RXRA:THRSP gene:nucleosomes = complex of PPARG natural ligands, RXRA natural ligands, p-Y78,Y102-PPARG2:RXRA:THRSP gene:nucleosomes
Evidence (PubMed): 19748282, 17011499, 15681609, 16314690, 14980219, 10681562, 16604166, 16936200, 14657011, 25305559, 10339548
Leads to: step 9